Adenosylcobalamin biosynthesis in Rhizobium johnstonii (strain DSM 114642 / LMG 32736 / 3841) (Rhizobium leguminosarum bv. viciae)

Class: Cofactor biosynthesis

Member: Cobyric acid synthase, gene cobQ (RL2836), UniProt Q1MFE8
  Function: Catalyzes amidations at positions B, D, E, and G on adenosylcobyrinic A,C-diamide. NH(2) groups are provided by glutamine, and one molecule of ATP is hydrogenolyzed for each amidation.
  Evidence for the pathway: by sequence model

Sub-pathway: adenosylcobalamin from cob(II)yrinate a,c-diamide
Step 7 of 7: Adenosylcobinamide-GDP ribazoletransferase, gene cobS (RL2781.1), UniProt Q1MFK3, EC 2.7.8.26
  alpha-ribazole + adenosylcob(III)inamide-GDP = adenosylcob(III)alamin + GMP + H(+) [RHEA:16049]
  alpha-ribazole 5'-phosphate + adenosylcob(III)inamide-GDP = adenosylcob(III)alamin 5'-phosphate + GMP + H(+) [RHEA:23560]
  Cofactors: Mg(2+)
  Location: Cell inner membrane; Multi-pass membrane protein
  Function: Joins adenosylcobinamide-GDP and alpha-ribazole to generate adenosylcobalamin (Ado-cobalamin). Also synthesizes adenosylcobalamin 5'-phosphate from adenosylcobinamide-GDP and alpha-ribazole 5'-phosphate.
  Evidence for the pathway: by sequence model
